Alpha-2C adrenergic receptor
Homo sapiens, CORUM

Three human alpha2-adrenergic receptor subtypes (alpha2-ARs) have been cloned and are denoted alpha2A, alpha2B, and alpha2C. All three subtypes couple to G-alpha-i and are activated by the endogenous agonists epinephrine and norepinephrine. The subtypes alpha2A and alpha2C are both expressed on presynaptic nerves and act to inhibit norepinephrine release via negative feedback (PMID: 16605244).

Synonyms: ADRA2C homodimer
Functions: G protein-coupled receptor signaling pathway; norepinephrine secretion; adrenergic receptor signaling pathway
Drugs: Epinephrine and norepinephrine are non-selective adrenic receptor agonists, their actions result from the activation of nine different adrenoreceptors (PMID: 30740663). Apraclonidine is an alpha2-adrenergic agonist, which causes Müller muscles to contract quickly elevating the upper eyelid 1-3 mm. Apraclonidine is used to treat glaucoma and Horner syndrome because of its effects to increase muscle tone and decrease intraocular pressure (PMID: 157485500). Brimonidine is a selective alpha2-adrenergic receptor (AR) agonist approved for persistent facial erythema of rosacea (PMID: 27562835). Clonidine is a presynaptic alpha2-adrenergic receptor agonist that has been used for many years to treat hypertension and other conditions, including chronic pain (PMID: 35587172). Dexmedetomidine (DEX) is a highly selective alpha2-adrenoceptor agonist that is widely used in intensive and anesthetic care for its sedative and anxiolytic properties (PMID: 38481729). Dipivefrin is an alpha/beta-adrenergic agonist (PMID: 8357055). Droxidopa is an oral prodrug of norepinephrine (PMID: 25487613). Phentolamine is an FDA approved non-selective alpha-adrenergic blocker, clinically prescribed for oral anesthesia reversal, hypertension, and erectile dysfunction (PMID: 35228612). The central alpha2 adrenoceptor agonist tizanidine is a myotonolytic agent used in the treatment of spasticity in patients with cerebral or spinal injury (PMID: 9074844). Tolazoline, an alpha-adrenergic blocking agent useful in the treatment of persistent pulmonary hypertension of the neonate induces intense renal vasoconstriction with consequent hypoperfusion (PMID: 2901276). Naphazoline, a nonspecific alpha-adrenoceptor stimulant, is a potent vasoconstrictor used in nasal sprays, eye drops, and over-the-counter antiseptics (PMID: 38155033). Tetrahydrozoline is an imidazoline derivative with alpha receptor agonist activity (PMID: 18259967). Guanabenz is a central alpha2 adrenoreceptor agonist (PMID: 6679138).
Cell line: HEK293 cells
Purification: bioluminescence resonance energy transfer; coimmunoprecipitation
Reference: PMID 16605244

Subunits (1):
- ADRA2C (adrenoceptor alpha 2C): Alpha-2C adrenergic receptor; 2 copies
